MNXR163912: reaction in the MetaNetX namespace

Reaction: a (4S)- 2,3-dehydroflavan-3,4-diol (MNXM743802) = a 3,4-dehydro-3,4-flavan-diol (MNXM743803)
Mass and charge balanced.

The same reaction in each source database:
- MetaCyc RXN-18350: a (4S)- 2,3-dehydroflavan-3,4-diol <=> a 3,4-dehydro-3,4-flavan-diol
